Subunit: TIPRL
Organism: Homo sapiens

Complexes listed under this subunit:
1. TIPRL x2 [PDB; PDB:5d9g]